Relations of Homo sapiens DVL1P1 in INOH, through Pathway Commons
These relations were computed from reaction records, so a cited paper may support only one of the underlying steps. Where INOH names a whole class, such as kinases, every member is listed, tested or not.

DVL1P1 has its phosphorylation controlled by CSNK1E [PMID 10517632, 10656974].